MNXR191665: reaction in the MetaNetX namespace

Reaction: 7,8-dihydroxy-3,4,15-triacetoxyscirpenol (MNXM1106928) = 3,4,15-triacetyl-nivalenol (MNXM1368543)
Not balanced or not checked.
Compounds:
- 7,8-dihydroxy-3,4,15-triacetoxyscirpenol (MNXM1106928; metacycM:CPD-18424), C21H28O10, charge 0, SMILES CC(=O)OC[C@]12[C@H](O)[C@H](O)C(C)=C[C@H]1O[C@@H]1[C@H](OC(C)=O)[C@@H](OC(C)=O)[C@@]2(C)C12CO2
- 3,4,15-triacetyl-nivalenol (MNXM1368543; seedM:cpd32317), C21H26O10, charge 0, SMILES CC(=O)OC[C@]12[C@H](O)C(=O)C(C)=C[C@H]1O[C@@H]1[C@H](OC(C)=O)[C@H](OC(C)=O)[C@@]2(C)C12CO2

The same reaction in each source database:
- ModelSEED rxn46005: 7,8-dihydroxy-3,4,15-triacetoxyscirpenol = 2 H+ + 3,4,15-triacetyl-nivalenol
